Relations of Homo sapiens HYLS1 in Comparative Toxicogenomics Database, through Pathway Commons
This database curates links between chemicals and genes. Its gene-to-gene pairs are inferred by rule, often only because both genes are linked to the same chemical, so the cited papers may not show a direct effect.

HYLS1 has its expression controlled by INS [PMID 28628672].
HYLS1 has its state changed by AQP7 [PMID 11972053, 32406909]; AQP9 [PMID 11972053, 19341753, 32406909]; AS3MT [PMID 28537708, 32406909]; CTSL [PMID 23968587, 32406909]; GSTO1 [PMID 16930657, 32406909]; PNP [PMID 12928150, 19248796, 32406909]; SLCO1B1 [PMID 16479312, 32406909].
HYLS1 is affected by (-)-demecolcine [PMID 23649840]; (-)-epigallocatechin 3-gallate [PMID 22079256]; 17beta-estradiol [PMID 19167446]; 2-palmitoylglycerol [PMID 37199045]; 3-isobutyl-1-methyl-7H-xanthine [PMID 28628672]; Enterolactone [PMID 19167446]; N(alpha)-methyl-L-tryptophan [PMID 31054353]; Resveratrol [PMID 19167446]; Vincristine [PMID 23649840]; all-trans-retinoic acid [PMID 33167477]; arsenite(3-) [PMID 32406909]; benzo[a]pyrene [PMID 24356939, 27901495]; benzo[a]pyrene diol epoxide I [PMID 20018196, 20382639]; bis(2-chloroethyl) sulfide [PMID 25102026]; bisphenol A [PMID 29275510]; bisphenol F [PMID 28628672]; copper(II) oxide [PMID 22077320]; copper(II) sulfate [PMID 19549813]; coumestrol [PMID 19167446]; cyclophosphamide [PMID 24356939]; cyclosporin A [PMID 25562108]; deoxynivalenol [PMID 31863870, 35307453]; dexamethasone [PMID 28628672]; diallyl trisulfide [PMID 34995734]; dicrotophos [PMID 28302478].
HYLS1 is affected by formaldehyde [PMID 20655997]; hexachlorocyclohexane [PMID 24356939]; hydroquinone [PMID 23416264]; indometacin [PMID 28628672]; iron dichloride [PMID 35984750]; ochratoxin A [PMID 24356939]; paracetamol [PMID 22230336]; potassium chromate [PMID 22079256]; quercetin [PMID 21632981]; sunitinib [PMID 31533062]; temozolomide [PMID 31758290]; thimerosal [PMID 27188386]; urethane [PMID 28818685]; valproic acid [PMID 25979313, 29154799].
HYLS1 is in a complex with G3BP1.